Pathway: tetrahydrofolate interconversion
Organism: Enterococcus faecalis (strain ATCC 700802 / V583)

Class: One-carbon metabolism

Member: Formate--tetrahydrofolate ligase, gene fhs (EF_1725), UniProt Q834D6, EC 6.3.4.3
  (6S)-5,6,7,8-tetrahydrofolate + formate + ATP = (6R)-10-formyltetrahydrofolate + ADP + phosphate [RHEA:20221]
  Evidence for the pathway: by sequence model
Member: Bifunctional protein FolD, gene folD (EF_0978), UniProt Q836W7, EC 1.5.1.5, 3.5.4.9
  (6R)-5,10-methylene-5,6,7,8-tetrahydrofolate + NADP(+) = (6R)-5,10-methenyltetrahydrofolate + NADPH [RHEA:22812]
  (6R)-5,10-methenyltetrahydrofolate + H2O = (6R)-10-formyltetrahydrofolate + H(+) [RHEA:23700]
  Evidence for the pathway: by sequence model
Member: Serine hydroxymethyltransferase, gene glyA (EF_2550), UniProt Q831F9, EC 2.1.2.1
  (6R)-5,10-methylene-5,6,7,8-tetrahydrofolate + glycine + H2O = (6S)-5,6,7,8-tetrahydrofolate + L-serine [RHEA:15481]
  Cofactors: pyridoxal 5'-phosphate
  Location: Cytoplasm
  Function: Catalyzes the reversible interconversion of serine and glycine with tetrahydrofolate (THF) serving as the one-carbon carrier. This reaction serves as the major source of one-carbon groups required for the biosynthesis of purines, thymidylate, methionine, and other important biomolecules. Also exhibits THF-independent aldolase activity toward beta-hydroxyamino acids, producing glycine and aldehydes, via a retro-aldol mechanism.
  Evidence for the pathway: by sequence model
